Mosapramine (INN)
KEGG drug D08235

Properties:
  Formula: C28H35ClN4O
  Exact mass: 478.2499
  Mol weight: 479.05

Efficacy:
  Antipsychotic

Targets:
  DRD2
  HTR2A

Pathways of the targets:
  Neuroactive ligand-receptor interaction (hsa04080)
  Dopaminergic synapse (hsa04728)

Class:
  Neuropsychiatric agent
  DG01478  Dopamine antagonist
  DG01474  Dopamine D2-receptor antagonist
  DG03200  Antipsychotic agent
  DG01942  Iminobenzyl antipsychotic

Classification:
  Anatomical Therapeutic Chemical (ATC) classification > N NERVOUS SYSTEM > N05 PSYCHOLEPTICS > N05A ANTIPSYCHOTICS > N05AX Other antipsychotics > N05AX10 Mosapramine
  Drug groups > Neuropsychiatric agent > DG01478  Dopamine antagonist > DG01474  Dopamine D2-receptor antagonist > DG00905  Mosapramine
  Drug groups > Neuropsychiatric agent > DG03200  Antipsychotic agent > DG01942  Iminobenzyl antipsychotic > DG00905  Mosapramine
  Target-based classification of drugs > G Protein-coupled receptors > Rhodopsin family > Dopamine > DRD2
  Target-based classification of drugs > G Protein-coupled receptors > Rhodopsin family > Serotonin > HTR2A

Comment:
  Iminodibenzyl derivative
  ATC code: N05AX10
  Chemical structure group: DG00905
  Product (DG00905): D01548<JP>

Cross-references:
  CAS: 89419-40-9
  PubChem: 96024923
  ChEBI: 135775
  LigandBox: D08235
  J-GLOBAL: J260.514G
